# 3-Deoxyglucosone
KEGG compound C22311

Properties
* Formula: C6H10O5
* Exact mass: 162.0528
* Mol weight: 162.14

Pathways
* Diabetic cardiomyopathy (map05415)

Cross-references
* CAS: 4084-27-9
* PubChem: 497619671
